Automatic matches of the figure's words to Homo sapiens gene names (unchecked): TNF, BID, TNFRSF1A, BCL2L1

Caption: The schematic diagram illustrates that TNF-α on binding to its specific cell surface receptor, leads to caspase-8 activation which cleaves cytosolic BID to truncated BID (tBID). Translocation of cytosolic tBID to mitochondrial membrane triggers intrinsic apoptotic signaling resulting in release of cytochrome c, which in turn executes the final step in the apoptotic pathway by activating caspase-3. The active caspase-3 then disrupts the adherens junctional protein complex, along with causing organizational changes in the actin cytoskeletal framework compromising barrier function of the endothelial cells. Mitochondrial anti-apoptotic proteins such as Bcl-xL can protect the mitochondrial physiology from the apoptotic stimulus and thus attenuate the downstream apoptotic cascade.
Paper: Regulation of TNF-α-Induced Microvascular Endothelial Cell Hyperpermeability by Recombinant Bcl-xL. Devendra A. Sawant, et al. J Surg Res. ;184(1):628-637. PMC3759616, Figure 5
Pathway figure: The schematic diagram illustrates that TNFA on binding to its specific cell surface receptor, leads to caspase-8 activation which cleaves cytosolic BID to truncated BID (tBID)
